A KEGG ortholog group

Diseases
- Hereditary spastic paraplegia (H00266)

Functional classification
- KEGG Orthology (KO) > Brite Hierarchies > Protein families: genetic information processing > Chromosome and associated proteins
- Chromosome and associated proteins > Eukaryotic type > Centrosome formation proteins > Pericentriolar materials (PCM) > Other PCM proteins

Name of this ortholog: phospholipase DDHD2
KEGG ortholog K16545
Symbol: DDHD2
EC: 3.1.1.-

Genes in model organisms
- Homo sapiens (human): DDHD2
- Mus musculus (house mouse): Ddhd2
- Rattus norvegicus (rat): Ddhd2
- Danio rerio (zebrafish): ddhd2

References
- Inoue H et al. Roles of SAM and DDHD domains in mammalian intracellular phospholipase A1 KIAA0725p. Biochim Biophys Acta 1823:930-9 (2012) doi:10.1016/j.bbamcr.2012.02.002
